SynGO synapse annotation of Crmp1
Organism: Mus musculus
Type: Gene Ontology causal activity model
Rationale: "Immunostaining with anti-CRMP1 and anti-MAP2 antibodies revealed that CRMP1 was distributed in the cell body and dendritic processes (Fig. 2A). CRMP1 was detected at both neuronal shafts and actin-rich protrusions on dendritic processes (Fig. 2B). Double staining with anti-CRMP1 and anti-synapsin I or anti-PSD-95 antibodies showed that CRMP1 was colocalized with both synapsin I and PSD-95 at dendritic protrusions (Fig. 2C,D). To further examine the expression of CRMP1 and its synaptic localization, we prepared synaptosomal and PSD fractions from P15 mouse cortex using sucrose gradient fractionation and Triton/sarcosyl extraction. Immunoblot analysis of anti-synaptophysin and anti-PSD-95 antibodies validated the identification of our preparations of synaptosomal and PSD fractions (Fig. 2E). CRMP1 and synapsin I proteins were similarly enriched in the P2 and synaptosomal fractions. In the PSD fractions, a similar enrichment in PSD-IIT fractions was observed with both CRMP1 and PSD-95 proteins (Fig. 2E).". Experimental description: M&M: "Monoclonal antibodies against CRMP1 (2C6G and 2E7G) were raised by injection of a full-length CRMP1 protein into an Armenian hamster. The epitope has not been identified, but we confirmed that these antibodies recognize both CRMP1A and CRMP1B. No signal was detected in crmp1-/- brain lysate (data not shown)." "PSD fractionation. The PSD fractions of C57BL/6N mouse P15 cortex were prepared as described previously" "Primary culture. Cortical neurons derived from E16.5 brains of ICR mice (Charles River Laboratories) or E18.5 brains of crmp1+/- or crmp1-/- mice were plated ..."

Annotated activities:
1. activity of Crmp1 [cell fractionation, cell-based assay, confocal microscopy, immunodetection assay, qualitative western immunoblotting: PMID 18003833]
   occurs in: presynapse (part of cerebral cortex) [PMID 18003833]

Gene products: Crmp1